mycothiol conjugated aldehyde (cpd15998) in ModelSEED biochemistry

formula C18H30N2O13S, charge 0, mass 514.0

BiGG mshfaldox

Formed in:
- NAD + mycothiol conjugated methanol <=> NADH + H+ + mycothiol conjugated aldehyde (rxn10805)
Consumed in:
- H2O + mycothiol conjugated aldehyde <=> Formate + H+ + mycothiol (reduced) (rxn10803)